MNXR180907: UDP-galactose:O-glycan 1,2-alpha-D-galactosyltransferase (4hproara(ara)galaragal)

Reaction: UDP (MNXM1102128) + Hyp(4-b1)Ara[(2-b1)Ara](3-a1)Gal(2-b1)Ara(2-a1)Gal (MNXM149077) = UDP-alpha-D-galactose (MNXM1104754) + Hyp(4-b1)Ara[(2-b1)Ara](3-a1)Gal(2-b1)Ara (MNXM147488)
Not balanced or not checked.
Compounds:
- UDP (MNXM1102128; chebi:58223), C9H11N2O12P2, charge -3, SMILES O=C1C=CN([C@@H]2O[C@H](COP(=O)([O-])OP(=O)([O-])[O-])[C@@H](O)[C@H]2O)C(=O)N1
- Hyp(4-b1)Ara[(2-b1)Ara](3-a1)Gal(2-b1)Ara(2-a1)Gal (MNXM149077; biggM:4hproara_ara_galaragal)
- UDP-alpha-D-galactose (MNXM1104754; chebi:66914), C15H22N2O17P2, charge -2, SMILES O=C1C=CN([C@@H]2O[C@H](COP(=O)([O-])OP(=O)([O-])O[C@H]3O[C@H](CO)[C@H](O)[C@H](O)[C@H]3O)[C@@H](O)[C@H]2O)C(=O)N1
- Hyp(4-b1)Ara[(2-b1)Ara](3-a1)Gal(2-b1)Ara (MNXM147488; biggM:4hproara_ara_galara)

The same reaction in each source database:
- BiGG A2GALT4 (UDP-galactose:O-glycan 1,2-alpha-D-galactosyltransferase (4hproara(ara)galaragal)): UDP C9H11N2O12P2 + Hyp(4-b1)Ara[(2-b1)Ara](3-a1)Gal(2-b1)Ara(2-a1)Gal = UDPgalactose + Hyp(4-b1)Ara[(2-b1)Ara](3-a1)Gal(2-b1)Ara
- ModelSEED rxn35324 (UDP-galactose:O-glycan 1,2-alpha-D-galactosyltransferase (4hproara(ara)galaragal); R_A2GALT4): UDP-galactose + Hyp(4-b1)Ara[(2-b1)Ara](3-a1)Gal(2-b1)Ara = UDP + Hyp(4-b1)Ara[(2-b1)Ara](3-a1)Gal(2-b1)Ara(2-a1)Gal
